MNXR164499: reaction in the MetaNetX namespace

Reaction: an [RNA]-3'-guanosine-2',3'-cyclophosphate + a 3'-half-tRNA molecule with a 5'-OH end = an [RNA] containing guanosine
Not balanced or not checked.
Compounds:
- an [RNA]-3'-guanosine-2',3'-cyclophosphate (MNXM1101040; metacycM:RNA-3-Guanosine-23-Cyclophosphate), C10H10N5O10P2*, charge -2, SMILES [*]OP(=O)([O-])OC[C@H]1O[C@@H](N2C=NC3=C2N=C(N)NC3=O)[C@@H]2OP(=O)([O-])O[C@@H]21
- a 3'-half-tRNA molecule with a 5'-OH end (MNXM729271; metacycM:Pre-tRNA-3-prime-half-molecules), C5H8O7P*2, charge -1, SMILES [*]OP(=O)([O-])O[C@H]1[C@@H](O)[C@H]([*])O[C@@H]1CO
- an [RNA] containing guanosine (MNXM744035; metacycM:RNA-Containing-Guanosine), C15H18N5O17P3*3, charge -3, SMILES [*]OP(=O)([O-])OC[C@H]1O[C@@H](N2C=NC3=C2N=C(N)NC3=O)[C@H](O)[C@@H]1OP(=O)([O-])OC[C@H]1O[C@@H]([*])[C@H](O)[C@@H]1OP(=O)([O-])O[*]

The same reaction in each source database:
- MetaCyc RXN-19926: an [RNA] containing guanosine => an [RNA]-3'-guanosine-2',3'-cyclophosphate + a 5'-hydroxy-ribonucleotide-3'-[RNA]
